neferine
Equus caballus, Comparative Toxicogenomics Database, MeSH C057222

Neferine results in decreased activity of protein:
- BCHE (PMID 20736023)
